TRNA modification in Salmonella gallinarum (strain 287/91 / NCTC 13346)

Class: tRNA modification

Member: tRNA-cytidine(32) 2-sulfurtransferase, gene ttcA (SG1463), UniProt B5RA25, EC 2.8.1.-
  cytidine(32) in tRNA + S-sulfanyl-L-cysteinyl-[cysteine desulfurase] + AH2 + ATP => 2-thiocytidine(32) in tRNA + L-cysteinyl-[cysteine desulfurase] + A + AMP + diphosphate + H(+) [RHEA:57048]
  Cofactors: Mg(2+), [4Fe-4S] cluster
  Location: Cytoplasm
  Evidence for the pathway: by sequence model
Member: Sulfur carrier protein TusA, gene tusA (SG3859), UniProt B5RGU8
  Location: Cytoplasm
  Function: Sulfur carrier protein involved in sulfur trafficking in the cell. Part of a sulfur-relay system required for 2-thiolation during synthesis of 2-thiouridine of the modified wobble base 5-methylaminomethyl-2-thiouridine (mnm(5)s(2)U) in tRNA. Interacts with IscS and stimulates its cysteine desulfurase activity. Accepts an activated sulfur from IscS, which is then transferred to TusD, and thus determines the direction of sulfur flow from IscS to 2-thiouridine formation. Also appears to be involved in sulfur transfer for the biosynthesis of molybdopterin.
  Evidence for the pathway: by sequence model
